BX795
Sus scrofa, Comparative Toxicogenomics Database, MeSH C579675

Effects on cell and tissue processes:
- BX795 inhibits the reaction [Ouabain results in decreased viral life cycle], in Testis, Fibroblasts, Cell Line (PMID 30053394)
- BX795 inhibits the reaction [Ouabain results in decreased viral translation], in Testis, Fibroblasts, Cell Line (PMID 30053394)
